A drug

[Properties]
- Formula: C23H28N3O11. 2Na. Gd
- Exact mass: 726.0760
- Mol weight: 725.71

[Efficacy]
- Diagnostic aid (contrast medium)

This drug is Gadoxetate disodium (USAN).
KEGG drug D04288
Also called: Gadoxetate sodium (JAN); Eovist (TN)

[Classification]
- Anatomical Therapeutic Chemical (ATC) classification > V VARIOUS > V08 CONTRAST MEDIA > V08C MAGNETIC RESONANCE IMAGING CONTRAST MEDIA > V08CA Paramagnetic contrast media > V08CA10 Gadoxetic acid
- Therapeutic category of drugs in Japan > 7  Agents not mainly for therapeutic purpose > 72  Intracorporeal diagnostic agents > 729  Miscellaneous > 7290  Miscellaneous
- New drug approvals in the USA [br08319.html] > New molecular entities and new therapeutic biological products
- New drug approvals in Japan [br08318.html] > Drugs with new active ingredients
- New drug approvals in the USA, Europe and Japan [br08328.html] > Approval dates by FDA, EMA and PMDA

[Comment]
- Paramagnetic contrast agent for enhancement in magnetic resonance imaging (MRI)
- Therapeutic category: 7290
- ATC code: V08CA10
- Chemical structure group: DG01187
- Product (DG01187): D04288<JP/US>

[Cross-references]
- CAS: 135326-22-6
- PubChem: 47206221
- LigandBox: D04288
